Interferon epsilon receptor-ligand complex
Organism: Homo sapiens
Complex Portal accession: CPX-6008
Also called: Type I interferon receptor-ligand complex; Type I IFN receptor-ligand complex; Interferon alpha beta receptor-ligand complex; IFNAR complex
Assembly: Heterotrimer

Receptor-ligand complex whose formation is triggered in response to viruses, bacteria or microbial nucleic acids to engage downstream signalling pathways that activate innate and adaptive immune responses. Following complex assembly TYK2 (P29597) and/or members of the JAK family of tyrosine-protein kinases are activated by reciprocal transphosphorylation. Subsequently, they phosphorylate several tyrosine residues in the membrane-distal, intracellular domains of IFNAR1 and IFNAR2, which, in turn, recruit further effector proteins that propagate downstream signalling. Required for maintaining basal levels of IFN-regulated genes, including IRF7 (Q92985) and ISG15 (P05161), in the female reproductive tract.

Properties: There are three different types of IFNs (I–III), and the type I IFNs are the largest family. It can be divided into five classes (IFN-alpha, beta, epsilon, kappa and omega), of which IFN-alpha can be further divided into 12 subtypes (IFNA1,2,4,5,6,7,8,10,14,16,17,21). IFNAR1 and IFNAR2 are present as monomers at the plasma membrane of unstimulated cells. Upon stimulus induction (e.g. viral infection), type I IFNs bind IFNAR1 and IFNAR2 triggering the formation of an active signalling complex.

Gene Ontology: type I interferon signaling pathway (GO:0060337); type I interferon receptor activity (GO:0004905); cellular response to virus (GO:0098586); protein tyrosine kinase activity (GO:0004713)

Components:
- IFNAR1 (Interferon alpha/beta receptor 1, UniProt P17181), 1 copy
- IFNAR2 (Interferon alpha/beta receptor 2, UniProt P48551), 1 copy
- IFNE (Interferon epsilon, UniProt Q86WN2), 1 copy

Evidence: biological system reconstruction evidence based on inference from background scientific knowledge used in manual assertion (ECO:0005547)
References: PMID 30936491, PMID 23046138, PMID 23449591